A compound

## Properties
  Formula: C10H15NO
  Exact mass: 165.1154
  Mol weight: 165.23

## Classification
  Narcotics and psychotropics in Japan [br08308.html] > Stimulants by Control Act Article 2 Appended Table and Cabinet Order

Name of this compound: Racephedrine
KEGG compound C22822
Also called: 1-Phenyl-2-methylaminopropanol

## Cross-references
  CAS: 53214-57-6
  PubChem: 497620177
